# Rex regulon

Organism: Bacillus subtilis subsp. subtilis str. 168
Source: RegPrecise 3
Regulator type: Transcription factor
Regulation mode: repressor
Size: 10 genes in 5 operons
Method: comparative genomics reconstruction; positions are relative to the first gene's start codon

Regulated operons:
Operon ywcJ
  Site: ATTGTGAAATACTTCACAAT at -66 (score 6.4)
  ywcJ (BSU38060): Formate/nitrite family of transporters
Operon yjlC-ndh
  Site: ATTGTGCATGAATTCACAAT at -113 (score 6)
  yjlC (BSU12280): Hypothetical protein
  ndh (BSU12290): NADH dehydrogenase (EC 1.6.99.3)
Operon ydbI
  Site: TTTGTTATATAATTTACAAA at -68 (score 5.1)
  ydbI (BSU04480): Putative integral inner membrane protein
Operon ldh-lctP
  Sites: TTTGTGAAGTGTTGCACAAT at -85 (score 6); AATGTGAAATACTTCACAAA at -62 (score 6)
  ldh (BSU03050): L-lactate dehydrogenase (EC 1.1.1.27)
  lctP (BSU03060): L-lactate permease
Operon cydA-cydB-cydC-cydD
  Sites: TTTGTGAAATATTGAGCAAT at -120 (score 5.8); TTTGTGAATTACTGATCAAA at -85 (score 5.3); TTTGTGAAGTAGTGAGCAAA at -53 (score 5.4)
  cydA (BSU38760): Cytochrome d ubiquinol oxidase subunit I (EC 1.10.3.-)
  cydB (BSU38750): Cytochrome d ubiquinol oxidase subunit II (EC 1.10.3.-)
  cydC (BSU38740): ABC membrane transporter (ATP-binding protein) required for cytochrome bd function
  cydD (BSU38730): ABC membrane transporter (ATP-binding protein) required for cytochrome bd function

Biological process: Energy metabolism
Effector: NADH
Regulator family: Rex
Regulator locus tag: BSU05970
Regulog: Rex - Bacillales
